Dipeptide
KEGG compound C00107

Properties:
- Formula: C4H6N2O3R2

Pathways:
- ABC transporters (map02010)
- Bacterial chemotaxis (map02030)

Cross-references:
- PubChem: 3407
- ChEBI: 46761
